# 1-Hydroxypyrene-7,8-oxide <=> 1,8-Dihydroxypyrene
KEGG reaction R09175

Equation
1-Hydroxypyrene-7,8-oxide <=> 1,8-Dihydroxypyrene

Compounds
  1,8-Dihydroxypyrene (C18264, C16H10O2)
  1-Hydroxypyrene-7,8-oxide (C18266, C16H10O2)

Substrate-product pairs
  1,8-Dihydroxypyrene / 1-Hydroxypyrene-7,8-oxide (RC01446)

Pathways
  Polycyclic aromatic hydrocarbon degradation (map00624)
  Microbial metabolism in diverse environments (map01120)

Comment
  non-enzymatic
